A KEGG ortholog group

[Reactions catalysed]
  [Sulfur-carrier protein]-Gly-Gly-L-Cys + H2O <=> L-Cysteine + Sulfur-carrier protein (R11524)

[Pathways]
  Sulfur relay system (map04122)

[Functional classification]
  Enzymes > 3. Hydrolases > 3.13  Acting on carbon-sulfur bonds > 3.13.1  Acting on carbon-sulfur bonds > 3.13.1.6  this ortholog

Name of this ortholog: [CysO sulfur-carrier protein]-S-L-cysteine hydrolase
KEGG ortholog K21140
Symbol: mec
EC: 3.13.1.6

[Genes in model organisms]
  Mycobacterium tuberculosis H37Rv: mec

[Cross-references]
  COG: COG1310

[References]
  Burns KE et al. Reconstitution of a new cysteine biosynthetic pathway in Mycobacterium tuberculosis. J Am Chem Soc 127:11602-3 (2005) doi:10.1021/ja053476x
